Organism: Homo sapiens
Category: Drug Action

Compounds and other labels in the diagram:
Bupivacaine

Pathway: Bupivacaine Drug Metabolism Action Pathway (PW144425)